# GCSAM (germinal center associated signaling and motility)

Organism: Homo sapiens
Source: PhosphoSitePlus regulatory sites

Modified sites with a known effect (6):
- Y80 phosphorylation: QDNVDQTySEELCYT | domain HGAL | function: activity, induced | process: signaling pathway regulation | note: regulates B cell receptor signaling | PMID 31362927
- Y86 phosphorylation: TYSEELCyTLINHRV | domain HGAL | function: activity, induced | process: signaling pathway regulation | note: regulates B cell receptor signaling | PMID 31362927
- Y106 phosphorylation: SGNSAEEyYENVPCK | domain HGAL | function: activity, induced | process: signaling pathway regulation | note: regulates B cell receptor signaling | PMID 31362927
- Y107 phosphorylation: GNSAEEYyENVPCKA | domain HGAL | function: activity, induced; molecular association, regulation | process: signaling pathway regulation | protein binding: GRB2 (induced); GRB2 (effect not reported) | note: regulates B cell receptor signaling | PMID 17489982; 31362927
- Y128 phosphorylation: LGGTETEySLLHMPS | domain HGAL | function: activity, induced | process: signaling pathway regulation | note: regulates B cell receptor signaling | PMID 31362927
- Y148 phosphorylation: ARSPEDEyELLMPHR | domain HGAL | function: activity, induced | process: cell motility, altered; signaling pathway regulation | protein binding: MYO3A (induced); MYO5B (induced) | note: regulates B cell receptor signaling | PMID 17823310; 31362927

Protein type: Unknown function
UniProt: Q8N6F7
